MNXR147701: reaction in the MetaNetX namespace

Reaction: H(+) (MNXM1) + ATP (MNXM3) + Protein tyrosine (MNXM7713) = ADP (MNXM40333) + Protein tyrosine phosphate (MNXM728696)
Mass and charge balanced.
EC numbers: 2.7.10.1 (receptor protein-tyrosine kinase); 2.7.10.2 (non-specific protein-tyrosine kinase); 2.7.11.1 (non-specific serine/threonine protein kinase)

The same reaction in each source database:
- SABIO-RK 2490: ATP + Protein tyrosine = ADP + Protein tyrosine phosphate
